Regulator: RNF111 (ring finger protein 111)
Species: Homo sapiens
Database: CollecTRI2
Regulator class: candidate transcription cofactor
Content: signed links from curated resources and from text mining of abstracts (ExTRI2); counts in brackets are statements of an increase or a decrease

Activated targets (14):
- KLF12 (KLF transcription factor 12): ExTRI2; PMID 34461926
- ACTA2 (actin alpha 2, smooth muscle): ExTRI2; PMID 26108275
- CDH2 (cadherin 2): ExTRI2; PMID 33000178
- SMAD3 (SMAD family member 3): ExTRI2; PMID 26108275
- SMAD2 (SMAD family member 2): ExTRI2; PMID 26108275
- CD79A (CD79a molecule): ExTRI2 (2 up, 0 down); PMID 19941070
- BCL2 (BCL2 apoptosis regulator): ExTRI2; PMID 33000178
- CBX4 (chromobox 4): ExTRI2; PMID 24912682
- TGFBR1 (transforming growth factor beta receptor 1): ExTRI2; PMID 26108275
- E2F3 (E2F transcription factor 3): ExTRI2 (2 up, 0 down); PMID 32445273
- VIM (vimentin): ExTRI2 (2 up, 0 down); PMID 33000178, 26108275
- AXIN1 (axin 1): ExTRI2; PMID 16601693
- SNAI1 (snail family transcriptional repressor 1): ExTRI2 (2 up, 0 down); PMID 26238425
- FOXA2 (forkhead box A2): ExTRI2; PMID 11298452

Repressed targets (8):
- BLM (BLM RecQ like helicase): ExTRI2; PMID 37777511
- CASP3 (caspase 3): ExTRI2; PMID 33000178
- CDH1 (cadherin 1): ExTRI2 (1 up, 4 down); PMID 26238425, 33000178, 18059455
- NFE2L2 (NFE2 like bZIP transcription factor 2): ExTRI2 (1 up, 1 down); PMID 29597191
- SKI (SKI proto-oncogene): ExTRI2 (0 up, 8 down); PMID 34740826, 18950738, 25762727, 20386537, 22411132, 21998011
- SKIL (SKI like proto-oncogene): ExTRI2 (0 up, 9 down); PMID 34740826, 17510063, 28350874, 20386537, 19959502, 25762727, 21998011
- SMAD6 (SMAD family member 6): ExTRI2 (0 up, 2 down); PMID 25762727
- SMAD7 (SMAD family member 7): ExTRI2 (1 up, 7 down); PMID 21127293, 25762727, 17510063, 20386537, 18059455, 14657019

Targets with no sign in the literature, given a positive sign by the database's default rules (3):
- EGF (epidermal growth factor): ExTRI2; PMID 21109559
- HMGB2 (high mobility group box 2): ExTRI2; PMID 37222950
- XPC (XPC complex subunit, DNA damage recognition and repair factor): ExTRI2; PMID 23751493
